Organism: Escherichia coli K-12 MG1655
Source: RegulonDB 14.5
Regulator type: transcription factor
Targets: 5 genes (0 activated, 5 repressed, 0 both)
Site symmetry: asymmetric, , , inverted-repeat
Sequences: binding site in capitals, flanks in lower case

Regulated transcription units and genes:
- ascFB (promoter ascFp, sigma70): ascF, β-glucoside specific PTS enzyme IIBC component; ascB, cryptic 6-phospho-β-glucosidase AscB
    repressor, site catgattttgTGAAACCGGTTTCTtaattccgtt at 4.5 from the transcription start; confirmed evidence (automated inference based on similarity to consensus sequences; binding of purified proteins; gene expression analysis; high-throughput dna affinity purification (dap) sequencing; high-throughput genomic selex-chip evidence). PMID 19633077, 34824476
    repressor, site aaaatattcaGGTGACCGGTTTCAcaaatataaa at -72.5 from the transcription start; confirmed evidence (automated inference based on similarity to consensus sequences; binding of purified proteins; gene expression analysis; high-throughput genomic selex-chip evidence). PMID 1630307, 19633077
- prpR (promoter prpRp, sigma70): prpR, DNA-binding transcriptional dual regulator PrpR
    repressor, site ttcagttaacGTTTCAggcaatgttt at -58.5 from the transcription start; confirmed evidence (automated inference based on similarity to consensus sequences; binding of purified proteins; gene expression analysis; high-throughput dna affinity purification (dap) sequencing; high-throughput genomic selex-chip evidence). PMID 19633077, 34824476
    repressor, site ttcaggcaatGTTTCAccgcgtttca at -46.5 from the transcription start; confirmed evidence (automated inference based on similarity to consensus sequences; binding of purified proteins; gene expression analysis; high-throughput dna affinity purification (dap) sequencing; high-throughput genomic selex-chip evidence). PMID 19633077, 34824476
    repressor, site gtttcaccgcGTTTCAttgcaacaat at -36.5 from the transcription start; confirmed evidence (automated inference based on similarity to consensus sequences; binding of purified proteins; gene expression analysis; high-throughput dna affinity purification (dap) sequencing; high-throughput genomic selex-chip evidence). PMID 19633077, 34824476
    repressor, site cgcgtttcatTGCAACaattatgaaa at -29.5 from the transcription start; confirmed evidence (automated inference based on similarity to consensus sequences; binding of purified proteins; gene expression analysis; high-throughput dna affinity purification (dap) sequencing; high-throughput genomic selex-chip evidence). PMID 19633077, 34824476
    repressor, site gcaacaattaTGAAACaagactaaac at -18.5 from the transcription start; confirmed evidence (automated inference based on similarity to consensus sequences; binding of purified proteins; gene expression analysis; high-throughput dna affinity purification (dap) sequencing; high-throughput genomic selex-chip evidence). PMID 19633077, 34824476
- ybiT (promoter ybiTp): ybiT, ATP-binding protein YbiT
    repressor, site cagctcacagTGAAATCAGATGTGtacgaaatca at -108.5 from the transcription start; strong evidence (binding of purified proteins; automated inference based on similarity to consensus sequences). PMID 19633077
- htpG (promoter htpGp1, sigma32): htpG, chaperone protein HtpG
    repressor, site cagtcagaagTGAAACAGCTTCTGcacctgatga at 89.5 from the transcription start; strong evidence (binding of purified proteins; automated inference based on similarity to consensus sequences). PMID 19633077

Regulon: AscG regulon
The AscG, "Arbutin-salicin-cellibiose," transcriptional regulator represses the expression of a cryptic operon (ascFB) whose genes are involved in transport and utilization of the β-glucoside sugars arbutin, salicin, and cellibiose. This operon is activated only when the repressor is inactivated through the interruption of the gene by an insertion sequence AscG also regulates prpBC for propionate catabolism AscG is a GalR-type transcription factor and has a helix-turn-helix motif AscG recognizes and binds the consensus palindromic sequence TGAAACCGGTTTCA. The ascG gene is transcribed divergently from the operon it regulates ascG is paralogous to galR A high level of AscG is always present in wild-type Escherichia coli cells.
Encoded by: ascG
Also called: Sac; AscG
Active forms: AscG
